Glutathione biosynthesis in Pseudomonas putida (strain ATCC 47054 / DSM 6125 / CFBP 8728 / NCIMB 11950 / KT2440)

Class: Sulfur metabolism

Sub-pathway: glutathione from L-cysteine and L-glutamate
Step 1 of 2: Glutamate--cysteine ligase, gene gshA (PP_0243), UniProt Q88R90, EC 6.3.2.2
  L-cysteine + L-glutamate + ATP = gamma-L-glutamyl-L-cysteine + ADP + phosphate + H(+) [RHEA:13285]
  Evidence for the pathway: by sequence model
Step 2 of 2: Glutathione synthetase, gene gshB (PP_4993), UniProt Q88D35, EC 6.3.2.3
  gamma-L-glutamyl-L-cysteine + glycine + ATP = glutathione + ADP + phosphate + H(+) [RHEA:13557]
  Cofactors: Mg(2+), Mn(2+)
  Evidence for the pathway: by sequence model
